Caption: Posttranscriptional regulation of γ-GCSh mRNA stability by the MAP kinase pathway under oxidative-stress conditions. Oxidative stress activates MKK kinase, which phosphorylates its downstream mediators, MKK, MAPK, and MAPKAPK2, resulting in the translocation of mRNA stabilizing factor, HuR, from the nucleus into the cytoplasm. HuR binds to the 3′-UTR of γ-GCSh mRNA and stabilizes it from degradation. Increased γ-GCSh leads to elevation of an amount of GSH, which in turn suppresses oxidative stress.
Paper: Redox Regulation of Multidrug Resistance in Cancer Chemotherapy: Molecular Mechanisms and Therapeutic Opportunities. Macus Tien Kuo. Antioxid Redox Signal. 2009 Jan;11(1):99-133. PMC2577715, F10
Pathway figure: Posttranscriptional regulation of Gamma-GCSh mRNA stability by the MAP kinase pathway under oxidative-stress conditions
